Possible Homo sapiens genes, matched automatically to the figure's text: TLR4, STAT3, MYD88, NOD2, STAT6, CCL19

Caption: Factors affecting DC maturation and function in NSCLC. (A) The activation of NF-κB, STAT3 and MAPK pathways promotes the maturation of DCs. NF-κB signaling pathway can be activated by the elevation of TLR4, MyD88, and NF-κB levels. SHP-1 binds to STAT3 can mediate its dephosphorylation. MAPK signaling pathway can be activated through the phosphorylation of JNK, ERK, and p38 MAPK. (B) Glycolysis promotes STING signal-dependent tumor-infiltrating DC activity in NSCLC, which accelerates PKM2 and HIF-1α-mediated glycolysis and establishes a positive feedback loop. (C) LncMALAT1 can be transferred to DCs via exosomes released by NSCLC tumor cells. Elevated expression of LncMALAT1 has been shown to inhibit the maturation phenotype and function of DCs in NSCLC. (D) The release of tumor-derived factors such as VEGF, TGF-β, and IL-10 inhibits DC maturation, while the release of CCL19 and TNF-α promotes DC migration and maturation. (E) Several pathways can regulate M2 macrophage polarization. In THP-1 cells, reduced NOD2 expression and inhibited NF-κB pathway promote M2 macrophages polarization. In CD11b+ cells, high STAT6 expression promotes IL-4 secretion, leading to M2 polarization. In NSCLC cells, abundant NOX4 expression activates the PI3K/AKT signaling pathway, causing M2 polarization
Paper: The Emerging Mechanisms and Therapeutic Potentials of Dendritic Cells in NSCLC. Jing Zhou, et al. J Inflamm Res. 2025;18(NA). PMC12007507, F2
Pathway figure: Factors affecting DC maturation and function in NSCLC
